Reaction: UDP (MNXM1102128) + Naproxen glucuronide (MNXM168664) = UDP-alpha-D-glucuronate (MNXM1104890) + naproxen (MNXM158681)
Mass and charge balanced.

The same reaction in each source database:
- SABIO-RK: UDPglucuronate + Naproxen = UDP + Naproxen glucuronide

Names: glucuronosyltransferase
EC numbers: 2.4.1.17 (glucuronosyltransferase)
Source identifiers: SABIO-RK 9934
MetaNetX MNXR134125
